MNXR142879: Gama-CEHC-glucuronide exchange

Reaction: Gama-CEHC-glucuronide (MNXM163393) [side 1] = Gama-CEHC-glucuronide (MNXM163393) [side 2]
Mass and charge balanced. Transport between compartments.

The same reaction in each source database:
- BiGG EX_CE5854_e (Gama-CEHC-glucuronide exchange): Gama-CEHC-glucuronide [model boundary] = Gama-CEHC-glucuronide [extracellular]
